Notch signaling pathway
From bench to bedside: murine models of inherited and sporadic brain arteriovenous malformations. Ashely R. Ricciardelli, et al. Angiogenesis. 2025 Feb 3;28(2). PMC11790818, F3

The Notch signaling pathway. The Notch receptor is transcribed and translated and the polypeptide exported from the cell, where serine and threonine residues within the epidermal growth factor (EGF) repeats of the extracellular domain are O-fucosylated and/or O-glucosylated by the enzymes Pofut and Poglut, respectively, two essential modifications for generating a fully functional receptor. The receptor is further modified by the glycosyltransferase Fringe, as well as xylotransferases, and this “sugar code” on the EGF repeats of the extracellular domain of Notch alters the affinity of the receptor for different ligands. While in the golgi, the polypeptide is proteolytically cleaved by Furin (S1). The cleaved heterodimer is assembled and held together via non-covalent interactions and trafficked to the cell surface. Binding to one of the Delta, Serrate, or Jagged (DSL) ligands on an adjacent cell leads to receptor activation via juxtacrine signaling. Briefly, ligand tension and subsequent endocytosis generate the force necessary to induce a conformational change in the bound receptor that exposes site 2 (S2) for cleavage by ADAM metalloproteases. This cleavage generates the membrane anchored Notch extracellular truncation (NEXT) fragment, a substrate for the γ-secretase complex. γ-secretase cleavage at site 3 (S3) and (S4) results in release of the Nβ peptide and the Notch intracellular domain (NICD). In the absence of Notch signaling, RBPjκ (CBF1/CSL/Su(H)/Lag-1) associates with corepressor proteins and histone deacetylases to repress transcription of target genes. Following ligand activation and receptor cleavage, the NICD translocates to the nucleus and binds to RBPjκ to displace the repressors and recruit the coactivator Mastermind (MAML), which in turn recruits additional coactivators to stimulate transcription.Adapted from Kopan and Ilagan, 2009 [112]

Possible Homo sapiens genes, matched automatically to the figure's text: FURIN, HEY, MYC
